GADD45GIP1 (Homo sapiens): relations recorded in Comparative Toxicogenomics Database
This database curates links between chemicals and genes. Its gene-to-gene pairs are inferred by rule, often only because both genes are linked to the same chemical, so the cited papers may not show a direct effect.

GADD45GIP1 has its expression controlled by NAT10 [PMID 35877022]; PIK3CA [PMID 20453058].
GADD45GIP1 has its state changed by AQP7 [PMID 11972053, 32406909]; AQP9 [PMID 11972053, 19341753, 32406909]; AS3MT [PMID 28537708, 32406909]; CTSL [PMID 23968587, 32406909]; GSTO1 [PMID 16930657, 32406909]; PNP [PMID 12928150, 19248796, 32406909]; SLCO1B1 [PMID 16479312, 32406909].
GADD45GIP1 is affected by 2,3,7,8-tetrachlorodibenzodioxine [PMID 29704546, 34747641]; Bisphenol B [PMID 34186270]; CH-223191 [PMID 29704546]; T-2 toxin [PMID 31863870]; arsenite(3-) [PMID 32406909]; benzo[a]pyrene [PMID 27901495]; copper(II) sulfate [PMID 19549813]; coumestrol [PMID 19167446]; doxorubicin [PMID 29803840]; ribonucleotide; temozolomide [PMID 31758290].
GADD45GIP1 is in a complex with G3BP1.